Curated chemical-gene interactions, Comparative Toxicogenomics Database (part 22 of 31)
Organism: Homo sapiens

- [INS protein co-treated with Dexamethasone co-treated with 1-Methyl-3-isobutylxanthine co-treated with the compound co-treated with bisphenol F] results in decreased expression of WDR90 mRNA (PMID 28628672)
- [INS protein co-treated with Dexamethasone co-treated with 1-Methyl-3-isobutylxanthine co-treated with the compound co-treated with bisphenol F] results in decreased expression of WNK1 mRNA (PMID 28628672)
- [INS protein co-treated with Dexamethasone co-treated with 1-Methyl-3-isobutylxanthine co-treated with the compound co-treated with bisphenol F] results in decreased expression of WNT5B mRNA (PMID 28628672)
- [INS protein co-treated with Dexamethasone co-treated with 1-Methyl-3-isobutylxanthine co-treated with the compound co-treated with bisphenol F] results in decreased expression of WRN mRNA (PMID 28628672)
- [INS protein co-treated with Dexamethasone co-treated with 1-Methyl-3-isobutylxanthine co-treated with the compound co-treated with bisphenol F] results in decreased expression of WWC3 mRNA (PMID 28628672)
- [INS protein co-treated with Dexamethasone co-treated with 1-Methyl-3-isobutylxanthine co-treated with the compound co-treated with bisphenol F] results in decreased expression of XPNPEP1 mRNA (PMID 28628672)
- [INS protein co-treated with Dexamethasone co-treated with 1-Methyl-3-isobutylxanthine co-treated with the compound co-treated with bisphenol F] results in decreased expression of XPO6 mRNA (PMID 28628672)
- [INS protein co-treated with Dexamethasone co-treated with 1-Methyl-3-isobutylxanthine co-treated with the compound co-treated with bisphenol F] results in decreased expression of XPOT mRNA (PMID 28628672)
- [INS protein co-treated with Dexamethasone co-treated with 1-Methyl-3-isobutylxanthine co-treated with the compound co-treated with bisphenol F] results in decreased expression of XRN2 mRNA (PMID 28628672)
- [INS protein co-treated with Dexamethasone co-treated with 1-Methyl-3-isobutylxanthine co-treated with the compound co-treated with bisphenol F] results in decreased expression of YARS1 mRNA (PMID 28628672)
- [INS protein co-treated with Dexamethasone co-treated with 1-Methyl-3-isobutylxanthine co-treated with the compound co-treated with bisphenol F] results in decreased expression of YBX1 mRNA (PMID 28628672)
- [INS protein co-treated with Dexamethasone co-treated with 1-Methyl-3-isobutylxanthine co-treated with the compound co-treated with bisphenol F] results in decreased expression of ZBTB20 mRNA (PMID 28628672)
- [INS protein co-treated with Dexamethasone co-treated with 1-Methyl-3-isobutylxanthine co-treated with the compound co-treated with bisphenol F] results in decreased expression of ZCCHC17 mRNA (PMID 28628672)
- [INS protein co-treated with Dexamethasone co-treated with 1-Methyl-3-isobutylxanthine co-treated with the compound co-treated with bisphenol F] results in decreased expression of ZFC3H1 mRNA (PMID 28628672)
- [INS protein co-treated with Dexamethasone co-treated with 1-Methyl-3-isobutylxanthine co-treated with the compound co-treated with bisphenol F] results in decreased expression of ZFHX4 mRNA (PMID 28628672)
- [INS protein co-treated with Dexamethasone co-treated with 1-Methyl-3-isobutylxanthine co-treated with the compound co-treated with bisphenol F] results in decreased expression of ZFP91 mRNA (PMID 28628672)
- [INS protein co-treated with Dexamethasone co-treated with 1-Methyl-3-isobutylxanthine co-treated with the compound co-treated with bisphenol F] results in decreased expression of ZMIZ1 mRNA (PMID 28628672)
- [INS protein co-treated with Dexamethasone co-treated with 1-Methyl-3-isobutylxanthine co-treated with the compound co-treated with bisphenol F] results in decreased expression of ZMYM3 mRNA (PMID 28628672)
- [INS protein co-treated with Dexamethasone co-treated with 1-Methyl-3-isobutylxanthine co-treated with the compound co-treated with bisphenol F] results in decreased expression of ZNF225 mRNA (PMID 28628672)
- [INS protein co-treated with Dexamethasone co-treated with 1-Methyl-3-isobutylxanthine co-treated with the compound co-treated with bisphenol F] results in decreased expression of ZNF23 mRNA (PMID 28628672)
- [INS protein co-treated with Dexamethasone co-treated with 1-Methyl-3-isobutylxanthine co-treated with the compound co-treated with bisphenol F] results in decreased expression of ZNF263 mRNA (PMID 28628672)
- [INS protein co-treated with Dexamethasone co-treated with 1-Methyl-3-isobutylxanthine co-treated with the compound co-treated with bisphenol F] results in decreased expression of ZNF266 mRNA (PMID 28628672)
- [INS protein co-treated with Dexamethasone co-treated with 1-Methyl-3-isobutylxanthine co-treated with the compound co-treated with bisphenol F] results in decreased expression of ZNF281 mRNA (PMID 28628672)
- [INS protein co-treated with Dexamethasone co-treated with 1-Methyl-3-isobutylxanthine co-treated with the compound co-treated with bisphenol F] results in decreased expression of ZNF384 mRNA (PMID 28628672)
- [INS protein co-treated with Dexamethasone co-treated with 1-Methyl-3-isobutylxanthine co-treated with the compound co-treated with bisphenol F] results in decreased expression of ZNF544 mRNA (PMID 28628672)
- [INS protein co-treated with Dexamethasone co-treated with 1-Methyl-3-isobutylxanthine co-treated with the compound co-treated with bisphenol F] results in decreased expression of ZNF559 mRNA (PMID 28628672)
- [INS protein co-treated with Dexamethasone co-treated with 1-Methyl-3-isobutylxanthine co-treated with the compound co-treated with bisphenol F] results in decreased expression of ZNF587 mRNA (PMID 28628672)
- [INS protein co-treated with Dexamethasone co-treated with 1-Methyl-3-isobutylxanthine co-treated with the compound co-treated with bisphenol F] results in decreased expression of ZNF600 mRNA (PMID 28628672)
- [INS protein co-treated with Dexamethasone co-treated with 1-Methyl-3-isobutylxanthine co-treated with the compound co-treated with bisphenol F] results in decreased expression of ZNF652 mRNA (PMID 28628672)
- [INS protein co-treated with Dexamethasone co-treated with 1-Methyl-3-isobutylxanthine co-treated with the compound co-treated with bisphenol F] results in decreased expression of ZNF682 mRNA (PMID 28628672)
- [INS protein co-treated with Dexamethasone co-treated with 1-Methyl-3-isobutylxanthine co-treated with the compound co-treated with bisphenol F] results in decreased expression of ZNF692 mRNA (PMID 28628672)
- [INS protein co-treated with Dexamethasone co-treated with 1-Methyl-3-isobutylxanthine co-treated with the compound co-treated with bisphenol F] results in decreased expression of ZNF738 mRNA (PMID 28628672)
- [INS protein co-treated with Dexamethasone co-treated with 1-Methyl-3-isobutylxanthine co-treated with the compound co-treated with bisphenol F] results in decreased expression of ZNF767P mRNA (PMID 28628672)
- [INS protein co-treated with Dexamethasone co-treated with 1-Methyl-3-isobutylxanthine co-treated with the compound co-treated with bisphenol F] results in decreased expression of ZNF85 mRNA (PMID 28628672)
- [INS protein co-treated with Dexamethasone co-treated with 1-Methyl-3-isobutylxanthine co-treated with the compound co-treated with bisphenol F] results in decreased expression of ZNF875 mRNA (PMID 28628672)
- [INS protein co-treated with Dexamethasone co-treated with 1-Methyl-3-isobutylxanthine co-treated with the compound co-treated with bisphenol F] results in decreased expression of ZNRF1 mRNA (PMID 28628672)
- [INS protein co-treated with Dexamethasone co-treated with 1-Methyl-3-isobutylxanthine co-treated with the compound co-treated with bisphenol F] results in decreased expression of ZSCAN32 mRNA (PMID 28628672)
- [INS protein co-treated with Dexamethasone co-treated with 1-Methyl-3-isobutylxanthine co-treated with the compound co-treated with bisphenol F] results in decreased expression of ZXDC mRNA (PMID 28628672)
- [INS protein co-treated with Dexamethasone co-treated with 1-Methyl-3-isobutylxanthine co-treated with the compound co-treated with bisphenol F] results in decreased expression of ZZEF1 mRNA (PMID 28628672)
- [INS protein co-treated with Dexamethasone co-treated with 1-Methyl-3-isobutylxanthine co-treated with the compound co-treated with bisphenol F] results in increased expression of INSIG2 mRNA (PMID 28628672)
- [INS protein co-treated with Dexamethasone co-treated with 1-Methyl-3-isobutylxanthine co-treated with the compound co-treated with bisphenol F] results in increased expression of INTS3 mRNA (PMID 28628672)
- [INS protein co-treated with Dexamethasone co-treated with 1-Methyl-3-isobutylxanthine co-treated with the compound co-treated with bisphenol F] results in increased expression of IPO13 mRNA (PMID 28628672)
- [INS protein co-treated with Dexamethasone co-treated with 1-Methyl-3-isobutylxanthine co-treated with the compound co-treated with bisphenol F] results in increased expression of IRF5 mRNA (PMID 28628672)
- [INS protein co-treated with Dexamethasone co-treated with 1-Methyl-3-isobutylxanthine co-treated with the compound co-treated with bisphenol F] results in increased expression of IRF9 mRNA (PMID 28628672)
- [INS protein co-treated with Dexamethasone co-treated with 1-Methyl-3-isobutylxanthine co-treated with the compound co-treated with bisphenol F] results in increased expression of ISLR mRNA (PMID 28628672)
- [INS protein co-treated with Dexamethasone co-treated with 1-Methyl-3-isobutylxanthine co-treated with the compound co-treated with bisphenol F] results in increased expression of ISYNA1 mRNA (PMID 28628672)
- [INS protein co-treated with Dexamethasone co-treated with 1-Methyl-3-isobutylxanthine co-treated with the compound co-treated with bisphenol F] results in increased expression of ITFG1 mRNA (PMID 28628672)
- [INS protein co-treated with Dexamethasone co-treated with 1-Methyl-3-isobutylxanthine co-treated with the compound co-treated with bisphenol F] results in increased expression of JADE1 mRNA (PMID 28628672)
- [INS protein co-treated with Dexamethasone co-treated with 1-Methyl-3-isobutylxanthine co-treated with the compound co-treated with bisphenol F] results in increased expression of JAZF1 mRNA (PMID 28628672)
- [INS protein co-treated with Dexamethasone co-treated with 1-Methyl-3-isobutylxanthine co-treated with the compound co-treated with bisphenol F] results in increased expression of JDP2 mRNA (PMID 28628672)
- [INS protein co-treated with Dexamethasone co-treated with 1-Methyl-3-isobutylxanthine co-treated with the compound co-treated with bisphenol F] results in increased expression of JMJD8 mRNA (PMID 28628672)
- [INS protein co-treated with Dexamethasone co-treated with 1-Methyl-3-isobutylxanthine co-treated with the compound co-treated with bisphenol F] results in increased expression of KCTD10 mRNA (PMID 28628672)
- [INS protein co-treated with Dexamethasone co-treated with 1-Methyl-3-isobutylxanthine co-treated with the compound co-treated with bisphenol F] results in increased expression of KCTD17 mRNA (PMID 28628672)
- [INS protein co-treated with Dexamethasone co-treated with 1-Methyl-3-isobutylxanthine co-treated with the compound co-treated with bisphenol F] results in increased expression of KDM1A mRNA (PMID 28628672)
- [INS protein co-treated with Dexamethasone co-treated with 1-Methyl-3-isobutylxanthine co-treated with the compound co-treated with bisphenol F] results in increased expression of KIAA1143 mRNA (PMID 28628672)
- [INS protein co-treated with Dexamethasone co-treated with 1-Methyl-3-isobutylxanthine co-treated with the compound co-treated with bisphenol F] results in increased expression of KLF2 mRNA (PMID 28628672)
- [INS protein co-treated with Dexamethasone co-treated with 1-Methyl-3-isobutylxanthine co-treated with the compound co-treated with bisphenol F] results in increased expression of KLHDC9 mRNA (PMID 28628672)
- [INS protein co-treated with Dexamethasone co-treated with 1-Methyl-3-isobutylxanthine co-treated with the compound co-treated with bisphenol F] results in increased expression of KNOP1 mRNA (PMID 28628672)
- [INS protein co-treated with Dexamethasone co-treated with 1-Methyl-3-isobutylxanthine co-treated with the compound co-treated with bisphenol F] results in increased expression of KPNA6 mRNA (PMID 28628672)
- [INS protein co-treated with Dexamethasone co-treated with 1-Methyl-3-isobutylxanthine co-treated with the compound co-treated with bisphenol F] results in increased expression of LAMTOR5 mRNA (PMID 28628672)
- [INS protein co-treated with Dexamethasone co-treated with 1-Methyl-3-isobutylxanthine co-treated with the compound co-treated with bisphenol F] results in increased expression of LBR mRNA (PMID 28628672)
- [INS protein co-treated with Dexamethasone co-treated with 1-Methyl-3-isobutylxanthine co-treated with the compound co-treated with bisphenol F] results in increased expression of LEMD2 mRNA (PMID 28628672)
- [INS protein co-treated with Dexamethasone co-treated with 1-Methyl-3-isobutylxanthine co-treated with the compound co-treated with bisphenol F] results in increased expression of LEPROTL1 mRNA (PMID 28628672)
- [INS protein co-treated with Dexamethasone co-treated with 1-Methyl-3-isobutylxanthine co-treated with the compound co-treated with bisphenol F] results in increased expression of LFNG mRNA (PMID 28628672)
- [INS protein co-treated with Dexamethasone co-treated with 1-Methyl-3-isobutylxanthine co-treated with the compound co-treated with bisphenol F] results in increased expression of LGR6 mRNA (PMID 28628672)
- [INS protein co-treated with Dexamethasone co-treated with 1-Methyl-3-isobutylxanthine co-treated with the compound co-treated with bisphenol F] results in increased expression of LHFPL6 mRNA (PMID 28628672)
- [INS protein co-treated with Dexamethasone co-treated with 1-Methyl-3-isobutylxanthine co-treated with the compound co-treated with bisphenol F] results in increased expression of LINC00339 mRNA (PMID 28628672)
- [INS protein co-treated with Dexamethasone co-treated with 1-Methyl-3-isobutylxanthine co-treated with the compound co-treated with bisphenol F] results in increased expression of LIPC mRNA (PMID 28628672)
- [INS protein co-treated with Dexamethasone co-treated with 1-Methyl-3-isobutylxanthine co-treated with the compound co-treated with bisphenol F] results in increased expression of LPCAT1 mRNA (PMID 28628672)
- [INS protein co-treated with Dexamethasone co-treated with 1-Methyl-3-isobutylxanthine co-treated with the compound co-treated with bisphenol F] results in increased expression of LPCAT2 mRNA (PMID 28628672)
- [INS protein co-treated with Dexamethasone co-treated with 1-Methyl-3-isobutylxanthine co-treated with the compound co-treated with bisphenol F] results in increased expression of LPGAT1 mRNA (PMID 28628672)
- [INS protein co-treated with Dexamethasone co-treated with 1-Methyl-3-isobutylxanthine co-treated with the compound co-treated with bisphenol F] results in increased expression of LRP10 mRNA (PMID 28628672)
- [INS protein co-treated with Dexamethasone co-treated with 1-Methyl-3-isobutylxanthine co-treated with the compound co-treated with bisphenol F] results in increased expression of LRRN3 mRNA (PMID 28628672)
- [INS protein co-treated with Dexamethasone co-treated with 1-Methyl-3-isobutylxanthine co-treated with the compound co-treated with bisphenol F] results in increased expression of LRSAM1 mRNA (PMID 28628672)
- [INS protein co-treated with Dexamethasone co-treated with 1-Methyl-3-isobutylxanthine co-treated with the compound co-treated with bisphenol F] results in increased expression of LSM14A mRNA (PMID 28628672)
- [INS protein co-treated with Dexamethasone co-treated with 1-Methyl-3-isobutylxanthine co-treated with the compound co-treated with bisphenol F] results in increased expression of LSM5 mRNA (PMID 28628672)
- [INS protein co-treated with Dexamethasone co-treated with 1-Methyl-3-isobutylxanthine co-treated with the compound co-treated with bisphenol F] results in increased expression of LTBP3 mRNA (PMID 28628672)
- [INS protein co-treated with Dexamethasone co-treated with 1-Methyl-3-isobutylxanthine co-treated with the compound co-treated with bisphenol F] results in increased expression of LUM mRNA (PMID 28628672)
- [INS protein co-treated with Dexamethasone co-treated with 1-Methyl-3-isobutylxanthine co-treated with the compound co-treated with bisphenol F] results in increased expression of LYSMD1 mRNA (PMID 28628672)
- [INS protein co-treated with Dexamethasone co-treated with 1-Methyl-3-isobutylxanthine co-treated with the compound co-treated with bisphenol F] results in increased expression of LZIC mRNA (PMID 28628672)
- [INS protein co-treated with Dexamethasone co-treated with 1-Methyl-3-isobutylxanthine co-treated with the compound co-treated with bisphenol F] results in increased expression of LZTS2 mRNA (PMID 28628672)
- [INS protein co-treated with Dexamethasone co-treated with 1-Methyl-3-isobutylxanthine co-treated with the compound co-treated with bisphenol F] results in increased expression of MAGT1 mRNA (PMID 28628672)
- [INS protein co-treated with Dexamethasone co-treated with 1-Methyl-3-isobutylxanthine co-treated with the compound co-treated with bisphenol F] results in increased expression of MAMDC2 mRNA (PMID 28628672)
- [INS protein co-treated with Dexamethasone co-treated with 1-Methyl-3-isobutylxanthine co-treated with the compound co-treated with bisphenol F] results in increased expression of MAN2A2 mRNA (PMID 28628672)
- [INS protein co-treated with Dexamethasone co-treated with 1-Methyl-3-isobutylxanthine co-treated with the compound co-treated with bisphenol F] results in increased expression of MAN2B2 mRNA (PMID 28628672)
- [INS protein co-treated with Dexamethasone co-treated with 1-Methyl-3-isobutylxanthine co-treated with the compound co-treated with bisphenol F] results in increased expression of MANBA mRNA (PMID 28628672)
- [INS protein co-treated with Dexamethasone co-treated with 1-Methyl-3-isobutylxanthine co-treated with the compound co-treated with bisphenol F] results in increased expression of MAOB mRNA (PMID 28628672)
- [INS protein co-treated with Dexamethasone co-treated with 1-Methyl-3-isobutylxanthine co-treated with the compound co-treated with bisphenol F] results in increased expression of MAPK7 mRNA (PMID 28628672)
- [INS protein co-treated with Dexamethasone co-treated with 1-Methyl-3-isobutylxanthine co-treated with the compound co-treated with bisphenol F] results in increased expression of MAPKAPK2 mRNA (PMID 28628672)
- [INS protein co-treated with Dexamethasone co-treated with 1-Methyl-3-isobutylxanthine co-treated with the compound co-treated with bisphenol F] results in increased expression of MARCHF2 mRNA (PMID 28628672)
- [INS protein co-treated with Dexamethasone co-treated with 1-Methyl-3-isobutylxanthine co-treated with the compound co-treated with bisphenol F] results in increased expression of MARCHF6 mRNA (PMID 28628672)
- [INS protein co-treated with Dexamethasone co-treated with 1-Methyl-3-isobutylxanthine co-treated with the compound co-treated with bisphenol F] results in increased expression of MARCKSL1 mRNA (PMID 28628672)
- [INS protein co-treated with Dexamethasone co-treated with 1-Methyl-3-isobutylxanthine co-treated with the compound co-treated with bisphenol F] results in increased expression of MBD2 mRNA (PMID 28628672)
- [INS protein co-treated with Dexamethasone co-treated with 1-Methyl-3-isobutylxanthine co-treated with the compound co-treated with bisphenol F] results in increased expression of MBOAT7 mRNA (PMID 28628672)
- [INS protein co-treated with Dexamethasone co-treated with 1-Methyl-3-isobutylxanthine co-treated with the compound co-treated with bisphenol F] results in increased expression of MBTPS1 mRNA (PMID 28628672)
- [INS protein co-treated with Dexamethasone co-treated with 1-Methyl-3-isobutylxanthine co-treated with the compound co-treated with bisphenol F] results in increased expression of MCRS1 mRNA (PMID 28628672)
- [INS protein co-treated with Dexamethasone co-treated with 1-Methyl-3-isobutylxanthine co-treated with the compound co-treated with bisphenol F] results in increased expression of MEA1 mRNA (PMID 28628672)
- [INS protein co-treated with Dexamethasone co-treated with 1-Methyl-3-isobutylxanthine co-treated with the compound co-treated with bisphenol F] results in increased expression of MED18 mRNA (PMID 28628672)
- [INS protein co-treated with Dexamethasone co-treated with 1-Methyl-3-isobutylxanthine co-treated with the compound co-treated with bisphenol F] results in increased expression of MED20 mRNA (PMID 28628672)
- [INS protein co-treated with Dexamethasone co-treated with 1-Methyl-3-isobutylxanthine co-treated with the compound co-treated with bisphenol F] results in increased expression of MED4 mRNA (PMID 28628672)
- [INS protein co-treated with Dexamethasone co-treated with 1-Methyl-3-isobutylxanthine co-treated with the compound co-treated with bisphenol F] results in increased expression of MED7 mRNA (PMID 28628672)
- [INS protein co-treated with Dexamethasone co-treated with 1-Methyl-3-isobutylxanthine co-treated with the compound co-treated with bisphenol F] results in increased expression of MEIS1 mRNA (PMID 28628672)
- [INS protein co-treated with Dexamethasone co-treated with 1-Methyl-3-isobutylxanthine co-treated with the compound co-treated with bisphenol F] results in increased expression of MFAP4 mRNA (PMID 28628672)
- [INS protein co-treated with Dexamethasone co-treated with 1-Methyl-3-isobutylxanthine co-treated with the compound co-treated with bisphenol F] results in increased expression of MFGE8 mRNA (PMID 28628672)
- [INS protein co-treated with Dexamethasone co-treated with 1-Methyl-3-isobutylxanthine co-treated with the compound co-treated with bisphenol F] results in increased expression of MGAT1 mRNA (PMID 28628672)
- [INS protein co-treated with Dexamethasone co-treated with 1-Methyl-3-isobutylxanthine co-treated with the compound co-treated with bisphenol F] results in increased expression of MGAT2 mRNA (PMID 28628672)
- [INS protein co-treated with Dexamethasone co-treated with 1-Methyl-3-isobutylxanthine co-treated with the compound co-treated with bisphenol F] results in increased expression of MIEN1 mRNA (PMID 28628672)
- [INS protein co-treated with Dexamethasone co-treated with 1-Methyl-3-isobutylxanthine co-treated with the compound co-treated with bisphenol F] results in increased expression of MIX23 mRNA (PMID 28628672)
- [INS protein co-treated with Dexamethasone co-treated with 1-Methyl-3-isobutylxanthine co-treated with the compound co-treated with bisphenol F] results in increased expression of MLEC mRNA (PMID 28628672)
- [INS protein co-treated with Dexamethasone co-treated with 1-Methyl-3-isobutylxanthine co-treated with the compound co-treated with bisphenol F] results in increased expression of MLF2 mRNA (PMID 28628672)
- [INS protein co-treated with Dexamethasone co-treated with 1-Methyl-3-isobutylxanthine co-treated with the compound co-treated with bisphenol F] results in increased expression of MMGT1 mRNA (PMID 28628672)
- [INS protein co-treated with Dexamethasone co-treated with 1-Methyl-3-isobutylxanthine co-treated with the compound co-treated with bisphenol F] results in increased expression of MMP11 mRNA (PMID 28628672)
- [INS protein co-treated with Dexamethasone co-treated with 1-Methyl-3-isobutylxanthine co-treated with the compound co-treated with bisphenol F] results in increased expression of MOB3A mRNA (PMID 28628672)
- [INS protein co-treated with Dexamethasone co-treated with 1-Methyl-3-isobutylxanthine co-treated with the compound co-treated with bisphenol F] results in increased expression of MORN1 mRNA (PMID 28628672)
- [INS protein co-treated with Dexamethasone co-treated with 1-Methyl-3-isobutylxanthine co-treated with the compound co-treated with bisphenol F] results in increased expression of MPIG6B mRNA (PMID 28628672)
- [INS protein co-treated with Dexamethasone co-treated with 1-Methyl-3-isobutylxanthine co-treated with the compound co-treated with bisphenol F] results in increased expression of MPZL1 mRNA (PMID 28628672)
- [INS protein co-treated with Dexamethasone co-treated with 1-Methyl-3-isobutylxanthine co-treated with the compound co-treated with bisphenol F] results in increased expression of MROH1 mRNA (PMID 28628672)
- [INS protein co-treated with Dexamethasone co-treated with 1-Methyl-3-isobutylxanthine co-treated with the compound co-treated with bisphenol F] results in increased expression of MRPL19 mRNA (PMID 28628672)
- [INS protein co-treated with Dexamethasone co-treated with 1-Methyl-3-isobutylxanthine co-treated with the compound co-treated with bisphenol F] results in increased expression of MRPL22 mRNA (PMID 28628672)
- [INS protein co-treated with Dexamethasone co-treated with 1-Methyl-3-isobutylxanthine co-treated with the compound co-treated with bisphenol F] results in increased expression of MRPL33 mRNA (PMID 28628672)
- [INS protein co-treated with Dexamethasone co-treated with 1-Methyl-3-isobutylxanthine co-treated with the compound co-treated with bisphenol F] results in increased expression of MRPL48 mRNA (PMID 28628672)
- [INS protein co-treated with Dexamethasone co-treated with 1-Methyl-3-isobutylxanthine co-treated with the compound co-treated with bisphenol F] results in increased expression of MRPL51 mRNA (PMID 28628672)
- [INS protein co-treated with Dexamethasone co-treated with 1-Methyl-3-isobutylxanthine co-treated with the compound co-treated with bisphenol F] results in increased expression of MRPS14 mRNA (PMID 28628672)
- [INS protein co-treated with Dexamethasone co-treated with 1-Methyl-3-isobutylxanthine co-treated with the compound co-treated with bisphenol F] results in increased expression of MRPS17 mRNA (PMID 28628672)
- [INS protein co-treated with Dexamethasone co-treated with 1-Methyl-3-isobutylxanthine co-treated with the compound co-treated with bisphenol F] results in increased expression of MRPS18B mRNA (PMID 28628672)
- [INS protein co-treated with Dexamethasone co-treated with 1-Methyl-3-isobutylxanthine co-treated with the compound co-treated with bisphenol F] results in increased expression of MRPS22 mRNA (PMID 28628672)
- [INS protein co-treated with Dexamethasone co-treated with 1-Methyl-3-isobutylxanthine co-treated with the compound co-treated with bisphenol F] results in increased expression of MRPS28 mRNA (PMID 28628672)
- [INS protein co-treated with Dexamethasone co-treated with 1-Methyl-3-isobutylxanthine co-treated with the compound co-treated with bisphenol F] results in increased expression of MSANTD4 mRNA (PMID 28628672)
- [INS protein co-treated with Dexamethasone co-treated with 1-Methyl-3-isobutylxanthine co-treated with the compound co-treated with bisphenol F] results in increased expression of MSRB2 mRNA (PMID 28628672)
- [INS protein co-treated with Dexamethasone co-treated with 1-Methyl-3-isobutylxanthine co-treated with the compound co-treated with bisphenol F] results in increased expression of MTA2 mRNA (PMID 28628672)
- [INS protein co-treated with Dexamethasone co-treated with 1-Methyl-3-isobutylxanthine co-treated with the compound co-treated with bisphenol F] results in increased expression of MTARC2 mRNA (PMID 28628672)
- [INS protein co-treated with Dexamethasone co-treated with 1-Methyl-3-isobutylxanthine co-treated with the compound co-treated with bisphenol F] results in increased expression of MTMR12 mRNA (PMID 28628672)
- [INS protein co-treated with Dexamethasone co-treated with 1-Methyl-3-isobutylxanthine co-treated with the compound co-treated with bisphenol F] results in increased expression of MTREX mRNA (PMID 28628672)
- [INS protein co-treated with Dexamethasone co-treated with 1-Methyl-3-isobutylxanthine co-treated with the compound co-treated with bisphenol F] results in increased expression of MTURN mRNA (PMID 28628672)
- [INS protein co-treated with Dexamethasone co-treated with 1-Methyl-3-isobutylxanthine co-treated with the compound co-treated with bisphenol F] results in increased expression of MUL1 mRNA (PMID 28628672)
- [INS protein co-treated with Dexamethasone co-treated with 1-Methyl-3-isobutylxanthine co-treated with the compound co-treated with bisphenol F] results in increased expression of MXRA5 mRNA (PMID 28628672)
- [INS protein co-treated with Dexamethasone co-treated with 1-Methyl-3-isobutylxanthine co-treated with the compound co-treated with bisphenol F] results in increased expression of MXRA8 mRNA (PMID 28628672)
- [INS protein co-treated with Dexamethasone co-treated with 1-Methyl-3-isobutylxanthine co-treated with the compound co-treated with bisphenol F] results in increased expression of MYEOV2 mRNA (PMID 28628672)
- [INS protein co-treated with Dexamethasone co-treated with 1-Methyl-3-isobutylxanthine co-treated with the compound co-treated with bisphenol F] results in increased expression of MYO1D mRNA (PMID 28628672)
- [INS protein co-treated with Dexamethasone co-treated with 1-Methyl-3-isobutylxanthine co-treated with the compound co-treated with bisphenol F] results in increased expression of NAB1 mRNA (PMID 28628672)
- [INS protein co-treated with Dexamethasone co-treated with 1-Methyl-3-isobutylxanthine co-treated with the compound co-treated with bisphenol F] results in increased expression of NACC2 mRNA (PMID 28628672)
- [INS protein co-treated with Dexamethasone co-treated with 1-Methyl-3-isobutylxanthine co-treated with the compound co-treated with bisphenol F] results in increased expression of NAP1L4 mRNA (PMID 28628672)
- [INS protein co-treated with Dexamethasone co-treated with 1-Methyl-3-isobutylxanthine co-treated with the compound co-treated with bisphenol F] results in increased expression of NAPG mRNA (PMID 28628672)

Compound: Indomethacin (MeSH D007213)
